Caption: Metabolic crosstalk in light acclimation and defence signalling. Shikimate pathway and sulfur assimilation are redox activated at 3-deoxy-d-arabino-heptulosonate 7-phosphate synthase (DAHP synthase), chorismate synthase (CS) and APS reductase (APR) upon photosynthetic electron transport in light. The shikimate pathway provides precursors for SA and aromatic amino acids, of which tryptophan is used for biosynthesis of indolic glucosinolates (GLS). Rate-limiting steps in these branches include isochorismate synthase (ICS) for SA and anthranilate synthase (AS) for tryptophan. Biosynthesis and sulfonylation of GLS requires glutathione (GSH) and the sulfur donor 5′-phosphosulphate (PAPS). The reaction product phosphoadenosine 5′-phosphate (PAP) is a retrograde signalling molecule in high light stress. Level of PAP is controlled by the chloroplastic phosphatase SAL1 and the PAPS transporter (PAPST). Degradation products of the indolic GLS act in parallel with SA signalling to promote callose deposition to the cell wall. APS, adenosine 5′-phosphosulphate; ATPS, ATP sulphurylase; APK, APS kinase; APS, adenosine phosphosulphate; Ind, indole; Glc, glucose.
Paper: Signalling crosstalk in light stress and immune reactions in plants. Andrea Trotta, et al. Philos Trans R Soc Lond B Biol Sci. 2014 Apr 19;369(1640):20130235. PMC3949398, F2
Pathway figure: Metabolic crosstalk in light acclimation and defence signalling
